resuscitation-promoting factor RpfE
KEGG ortholog K21691
Symbol: rpfE

Functional classification:
KEGG Orthology (KO) > Not Included in Pathway or Brite > Unclassified: metabolism > Glycan metabolism

Genes in model organisms:
Mycobacterium tuberculosis H37Rv: rpfE

Cross-references:
CAZy: GH23

References:
Mukamolova GV et al. A family of autocrine growth factors in Mycobacterium tuberculosis. Mol Microbiol 46:623-35 (2002) PMID:12410821
